Ribostamycin biosynthesis: steps and enzymes across species

Class: Antibiotic biosynthesis. Curated in 1 organisms.

Members:
- 2-deoxy-scyllo-inosose synthase (EC 4.2.3.124), 1 protein: D-glucose 6-phosphate = 2-deoxy-L-scyllo-inosose + phosphate
- L-glutamine:2-deoxy-scyllo-inosose aminotransferase (EC 2.6.1.100, 2.6.1.101), 1 protein: 2-deoxy-L-scyllo-inosose + L-glutamine = 2-deoxy-scyllo-inosamine + 2-oxoglutaramate; 3-amino-2,3-dideoxy-scyllo-inosose + L-glutamine = 2-deoxystreptamine + 2-oxoglutaramate
- 2-deoxy-scyllo-inosamine dehydrogenase (EC 1.1.1.329), 1 protein: 2-deoxy-scyllo-inosamine + NADP(+) = 3-amino-2,3-dideoxy-scyllo-inosose + NADPH + H(+); 2-deoxy-scyllo-inosamine + NAD(+) = 3-amino-2,3-dideoxy-scyllo-inosose + NADH + H(+)
